# Cardiac conduction disease with or without dilated cardiomyopathy
KEGG disease H02125
Category: Cardiovascular disease

Cardiac conduction disease with or without dilated cardiomyopathy (CCDD) is an autosomal dominant syndrome characterized by conduction system disease, atrial tachyarrhythmia and dilated cardiomyopathy. TNNI3K mutation in this disease has been reported. The TNNI3K gene encodes the protein TNNI3 interacting kinase which is located at the sarcomere Z disc. It may play a crucial role in cardiac physiology.

## Genes
  (CCCM1) TNNI3K (TNNI3 interacting kinase)
  (CCCM2) POPDC2 (popeye domain cAMP effector 2)

## Classification
  Human diseases in ICD-11 classification > 11 Diseases of the circulatory system > Cardiac arrhythmia > BC63  Conduction disorders

## Cross-references
  ICD-11: BC63.Y
  MeSH: D000075224
  OMIM: 616117 621367

## References
  Fan LL et al. Whole exome sequencing identifies a novel mutation (c.333+2T>C) of TNNI3K in a Chinese family with dilated cardiomyopathy and cardiac conduction disease. Gene 648:63-67 (2018) doi:10.1016/j.gene.2018.01.055
  Theis JL et al. TNNI3K mutation in familial syndrome of conduction system disease, atrial tachyarrhythmia and dilated cardiomyopathy. Hum Mol Genet 23:5793-804 (2014) PMID:24925317 [CCCM1]
  Nicastro M et al. Bi-allelic variants in POPDC2 cause an autosomal recessive syndrome presenting with cardiac conduction defects and hypertrophic cardiomyopathy. Am J Hum Genet 112:1681-1698 (2025) PMID:40409267 [CCCM2]
